Organism: Bacillus subtilis 168
Source: DBTBS 4.1

Genes; Synonyms; Direction; Genome position; function, COG ID and conserved groups, where given
ylxS; ymxA; +; 1731776..1732246; COG0779S; ylxS-BAC
nusA; +; 1732281..1733396; COG0195K; nusA-BAC nusA-CLO nusA-LAB nusA-STA nusA-STR
ylxR; ymxB; +; 1733410..1733685; COG2740K; ylxR-BAC ylxR-STR
ylxQ; ymxC; +; 1733687..1733989; COG1358J
infB; +; 1734009..1736159; COG0532J; infB-BAC infB-STR
ylxP; ymxD; +; 1736156..1736434; COG1550S
rbfA; ylxO; +; 1736451..1736804; COG0858J; rbfA-BAC rbfA-STA x1021-STR
Operon evidence: Northern blotting (5.2 kb transcript)
Reference: Shazand K, et al. (1993)
Comments:
Binding factor
Regulation; Location; Absolute position; Binding seq.(cis-element); Experimental evidence
SigA; Promoter; -46:+18; 1731553..1731616; GCGTATATCCATTTGCAATAAAAATATGGTTATGGTATAGTTTTATTGGAAATGCTAACGATTA
Shazand K, et al. (1993): PE
Terminator sequence; Absolute position; Position from stop codon; Free energy [kcal/mol]
Downstream of
AAAGAGAGGATAGGCGTATATCGTCTGTCCTCTTTCTTCGTTTATAA >>>>>>>>>>> <<<<<<<<<<<
rbfA

Regulated operon: ylxS-nusA-ylxRQ-infB-ylxP-rbfA
